Metabolic pathways that support T cells
T cell metabolism drives immunity. Michael D. Buck, et al. J Exp Med. 2015 Aug 24;212(9):1345-1360. PMC4548052, F2

Metabolic pathways that support T cells. ATP is the molecular currency of energy in the cell. It can be derived from glucose through two integrated pathways. The first of these, glycolysis (green), involves the enzymatic breakdown of glucose to pyruvate in the cytoplasm. The TCA cycle (orange) encompasses the second pathway, where pyruvate is converted to acetyl-CoA in the mitochondria and shuttled through several enzymatic reactions to generate reducing equivalents to fuel OXPHOS (brown). Other substrates can also be metabolized in the TCA cycle, such as glutamine via glutaminolysis (purple) or fatty acids via β-oxidation (FAO; gray). These connected biochemical pathways can also provide metabolic precursors for biosynthesis. Intermediates from glucose catabolism during glycolysis can shuttle through the pentose phosphate (dark blue) and serine biosynthesis pathways (red) to fuel nucleotide and amino acid production. Oxaloacetate from the TCA cycle can similarly be used to generate aspartate for use in nucleotide synthesis. Precursors for amino acid and nucleotide biosynthesis can be obtained from glutamine. Citrate from the TCA cycle can be exported from the mitochondria and converted to acetyl-CoA for FAS (light blue). ROS generated from the ETC during OXPHOS can also act as secondary signaling molecules.
